Rha-(alpha1,3)-N-acetylglucosamine pyrophosphorylundecaprenol (cpd17086) in ModelSEED biochemistry

formula C70H117N4O18P3, charge 0

Formed in:
- 2 H+ + Undecaprenyl diphospho N-acetyl-glucosamine + GDP-D-rhamnose <=> UMP + Rha-(alpha1,3)-N-acetylglucosamine pyrophosphorylundecaprenol (rxn13899)
Consumed in:
- 4 H+ + 2 GDP-D-rhamnose + Rha-(alpha1,3)-N-acetylglucosamine pyrophosphorylundecaprenol <=> 2 GMP + Rha-(a1,3)-Rha-(a1,3)-Rha-(a1,3)-N-acetylglucosamine pyrophosphorylundecaprenol (rxn13900)